DLG4: pathway-derived functional interactions
Reactome functional interaction network. Organism: Homo sapiens.

DLG4 acts on [activation] GRB2, SHC1.
DLG4 acts on [catalysis] HRAS, KRAS, NRAS.
DLG4 acts on and is acted on by [activation, catalysis, shared input] GRIA1.
DLG4 acts on and is acted on by [activation, catalysis] GRIA2.
DLG4 acts on and is acted on by [activation, shared input] GRIA3, GRIA4.
DLG4 acts on and is inhibited (-) by [activation, inhibition, same complex, shared input] ERBB4.
DLG4 acts on and is inhibited (-) by [activation, inhibition] NRG1.
DLG4 is acted on by [catalysis, same complex, shared input] CAMK2A, CAMK2B, CAMK2D, CAMK2G.
DLG4 is acted on by [catalysis] SRC.
DLG4 is acted on by [expression control] EP300, ESR1.
DLG4 is functionally linked, without direction, to [same complex, same reaction] CALM3.
DLG4 is functionally linked, without direction, to [same complex, shared input] ACTN2, ADAM23, BEGAIN, CIT, DBNL, DLG1, DLG2, DLG3, DLGAP1, DLGAP2, DLGAP3, DLGAP4, GRIN1, GRIN2A, GRIN2B, GRIN2C, GRIN2D, GRM1, GRM5, HOMER1, HOMER2, HOMER3, LGI1, LRFN1, LRFN2, LRFN4, LRRC7, NEFL, NLGN1, NLGN2, NLGN3, NLGN4X, NLGN4Y, NRCAM, NRXN1, NRXN2, NRXN3, PDLIM5, RAC1, RASGRF1, RASGRF2, RHOA, RHOB, RHOC, SHANK1, SHANK2, SHANK3, SIPA1L1.
DLG4 is functionally linked, without direction, to [same complex] ADAM22, CACNG2, CACNG3, CACNG4, CACNG8, GRIK1, GRIK2, GRIK3, GRIK4, MDM2, NCALD, NOS3.
DLG4 is functionally linked, without direction, to [shared input] AKAP5, EPB41L1, MYO6.